A KEGG ortholog group

## Pathways
- Ribosome (map03010)

## Functional classification
- KEGG Orthology (KO) > Brite Hierarchies > Protein families: genetic information processing > Ribosome
- Ribosome > Ribosomal proteins > Mitochondria/ Chloroplast > Small subunit
- Ribosome > Ribosomal proteins > Bacteria > Small subunit
- Ribosomal proteins [br01610.html] > Ribosomal proteins in prokaryotes and eukaryotes

Name of this ortholog: small subunit ribosomal protein S20
KEGG ortholog K02968
Symbol: RP-S20, rpsT

## Genes in model organisms
- Arabidopsis thaliana (thale cress): PRPS20
- Escherichia coli K-12 MG1655: rpsT
- Bacillus subtilis subsp. subtilis 168: rpsT
- Oryza sativa japonica (Japanese rice): ASL1
- Mycobacterium tuberculosis H37Rv: rpsT
- Pseudomonas aeruginosa PAO1: rpsT
- Synechocystis sp. PCC 6803: rps20

## Cross-references
- COG: COG0268
- GO: 0022627
